MNXR154136: 7-methyl-3-oxo-octanoyl-ACP NADP oxidoreductase

Reaction: 7-methyl-3-hydroxy-octanoyl-ACP (MNXM1092012) + NADP(+) (MNXM5) = 7-methyl-3-oxo-octanoyl-ACP (MNXM1092013) + NADPH (MNXM738702)
Not balanced or not checked.

The same reaction in each source database:
- BiGG 7M3ODO (7-methyl-3-oxo-octanoyl-ACP NADP oxidoreductase): Nicotinamide adenine dinucleotide phosphate + 7-methyl-3-hydroxy-octanoyl-ACP = H+ + Nicotinamide adenine dinucleotide phosphate - reduced + 7-methyl-3-oxo-octanoyl-ACP
